SynGO synapse annotation of Atp6v0a1
Organism: Mus musculus
Type: Gene Ontology causal activity model
Rationale: This annotation is part of a systematic annotation of all synaptic vesicle V-ATPases. Rationale: The luminal V-ATPase is known to be present in the membrane of synaptic vesicles where it drives the import of neurotransmitter molecules via a range of antiporter protein complexes (PMID:28383767). The mammalian V-ATPases consists of a peripheral V1 domain and an integral V0 domain that together play a role in synaptic vesicle proton loading (PMID: 16524922, 32165585). The V1 domain is known to be involved in ATP hydrolysis while the V0 domain is known to be involved in proton translocation across the synaptic vesicle membrane. The annotated paper explores the role of V-ATPase in synaptic vesicle proton loading with regards to synaptic vesicle endo/exocytosis. Figure 1B: V-ATPase tagged subunits expressed in hippocampal neurons shows a punctate fluorescent pattern and colocalises with presynaptic marker Synaptobrevin2-pHluorin (Syb2-pHl) indicating a localisation in presynaptic boutons. Figure 4A and S4: Fluorescence recovery curves of GFP-V1B2 show a decrease in ampltidue in silence conditions (0 mM Ca2+, 1 mM TTX) compared to a depolarised condition (45 mM K+). Similar profiles were observed for subunits GFP-V1A and GFP-V1H. Upon lumenal pH neutralisation (NH4Cl) and alkalinization (FCCP) conditions, fluorescence recovery of GFP-V1B2 is almost completely abolished indicating a crucial role of intravesicular pH as a regulator of V-ATPase assembly at presynaptic boutons. Figure 5A-C: A significant decrease in cumulative exocytosis amplitude is observed in the presence of SaliPhe (70% for V0c-pHl and 65% for Syb2-pHl) indicating that pharmocologically locking the assembly of V-ATPase leads to a decline in release. Figure 7E: Schematic depicts the role of V-ATPase assembly/disassembly in NT uptake coupled to the SV exo/endocytosis cycle.". Experimental description: Dissociated hippocampal cultures from postnatal day 0
Gene products: Atp6v0a1

Annotated activities:
1. activity of Atp6v0a1 [cell-based assay, fluorescence recovery after photobleaching, over expression analysis, pharmacological assay: PMID 28793259]
   part of: synaptic vesicle lumen acidification (occurs in hippocampal formation) [PMID 28793259]